(9Z,11E)-12-(1'-hydroxy-3'Z-hexenyloxy)-dodecadienoate = 12-oxo-(9Z)-dodecenoate + (3Z)-hexenal
Rhea reaction RHEA:83923

Left side:
- (9Z,11E)-12-(1'-hydroxy-3'Z-hexenyloxy)-dodecadienoate [(9Z,11E,3'Z)-12-(1'-hydroxy-3'-hexenyloxy)-9,11-dodecadienoate(1−)]: CHEBI:233514; formula C18H29O4, charge -1; SMILES CC/C=C\CC(O)O/C=C/C=C\CCCCCCCC(=O)[O-]
Right side:
- 12-oxo-(9Z)-dodecenoate [(9Z)-12-oxo-dodecenoate(1−)]: CHEBI:233515; formula C12H19O3, charge -1; SMILES O=CC/C=C\CCCCCCCC(=O)[O-]
- (3Z)-hexenal [cis-3-hexenal]: CHEBI:23292; formula C6H10O, charge 0; SMILES CC/C=C\CC=O
Reaction SMILES (left to right): CC/C=C\CC(O)O/C=C/C=C\CCCCCCCC(=O)[O-]>>O=CC/C=C\CCCCCCCC(=O)[O-].CC/C=C\CC=O
Status: approved, chemically balanced.
Comment: This reaction can occur spontaneously.

Literature: PMID:14984738
